A human disease entry

Genes:
  VHL (von Hippel-Lindau tumor suppressor)
  CCND1 (cyclin D1)

Pathways:
  HIF-1 signaling pathway (hsa04066)
  Ubiquitin mediated proteolysis (hsa04120)
  Renal cell carcinoma (hsa05211)

Networks:
  HIF signaling (nt06542)

Drugs:
  Belzutifan

The disease described above: von Hippel-Lindau syndrome
KEGG disease H00559
Category: Congenital malformation

von Hippel-Lindau syndrome is an autosomal dominant disorder associated with tumors in the central nervous system and other organs. The most frequent tumors are cerebellar and retinal haemangioblastomas, pancreatic neuroendocrine tumors, renal cell carcinoma, phaeochromocytoma in the adrenal gland, epididymal cystadenoma, and endolymphatic sac tumors. Germline inactivation of VHL tumor suppressor protein leads to the upregulation of HIF and promotes to carcinogenesis.

Classification:
  Human diseases in ICD-11 classification > 20 Developmental anomalies > Multiple developmental anomalies or syndromes > LD2D  Phakomatoses or hamartoneoplastic syndromes
  Pathway-based classification of diseases > Signal transduction > nt06542  HIF signaling

Cross-references:
  ICD-11: LD2D.Y
  MeSH: D006623
  OMIM: 193300

References:
  Maher ER et al. von Hippel-Lindau disease: a clinical and scientific review. Eur J Hum Genet 19:617-23 (2011) doi:10.1038/ejhg.2010.175
  Shuin T et al. Von Hippel-Lindau disease: molecular pathological basis, clinical criteria, genetic testing, clinical features of tumors and treatment. Jpn J Clin Oncol 36:337-43 (2006) doi:10.1093/jjco/hyl052
  Kim WY and Kaelin WG. Role of VHL gene mutation in human cancer. J Clin Oncol 22:4991-5004 (2004) PMID:15611513 [VHL]
  Zatyka M et al. Identification of cyclin D1 and other novel targets for the von Hippel-Lindau tumor suppressor gene by expression array analysis and investigation of cyclin D1 genotype as a modifier in von Hippel-Lindau disease. Cancer Res 62:3803-11 (2002) PMID:12097293 [CCND1]
